Relations of Homo sapiens ALDH3B2 in HumanCyc, through Pathway Commons
These relations were computed from reaction records, so a cited paper may support only one of the underlying steps.

ALDH3B2 catalyses a step that follows the step catalysed by AANAT [PMID 6884990, 8661026, 10722724, 12810727, 13084583]; ABHD5; ACAA1; ACOT1 [PMID 16940157]; ACOT2 [PMID 16940157]; ACOT4 [PMID 16940157]; ACOT7; ACOT8; ACOT9; ADH1B [PMID 2296157, 3466164, 6487654, 9823300, 10424772, 11762128 and 5 more]; AGPAT1 [PMID 838734, 6884990, 12810727]; AGPAT2 [PMID 6884990, 12810727]; AGPAT3; AGPAT4 [PMID 6884990, 12810727]; AGPAT5 [PMID 6884990, 12810727]; ALAS1 [PMID 2095458]; ALAS2 [PMID 2095458]; ALKBH1; ALKBH3; ALKBH4; ALKBH5; ALKBH7; AWAT1; AWAT2; BAAT [PMID 6884990, 9153233, 10092594, 10578051, 10817395, 10884298 and 10 more].
ALDH3B2 catalyses a step that follows the step catalysed by CAT [PMID 10666617, 12872997]; CERS1 [PMID 9872981]; CERS2 [PMID 18165233, 20110363]; CERS3 [PMID 22038835]; CERS4 [PMID 12912983]; CERS5 [PMID 16100120]; CERS6 [PMID 15823095, 25295788]; CHAT [PMID 6884990, 10861222, 12810727]; CLYBL [PMID 24334609]; COASY [PMID 6884990, 11579996, 11923312, 11946484, 12810727]; CPT1A [PMID 44, 1988962, 3955080, 6884990, 7551818, 7977144 and 33 more]; CPT1B [PMID 44, 1988962, 3955080, 6884990, 7551818, 7977144 and 33 more]; CPT1C [PMID 44, 1988962, 3955080, 6884990, 7551818, 7977144 and 32 more]; CPT2 [PMID 44, 1528846, 1988962, 3955080, 6884990, 7551818 and 33 more]; CRAT [PMID 12526798]; CROT [PMID 10486279]; CYP2E1 [PMID 8627510, 10620320, 12616643, 17084996, 17084997]; CYP2G1P; DGAT1 [PMID 6884990, 11481335, 12810727]; DGAT2 [PMID 6884990, 11481335, 12810727]; DLAT [PMID 2198287]; ELOVL1 [PMID 23689133]; ELOVL2 [PMID 12371743]; ELOVL4 [PMID 6884990, 11138005, 12810727, 15189125, 18329855]; ELOVL5 [PMID 10970790].
ALDH3B2 catalyses a step that follows the step catalysed by ELOVL6 [PMID 11567032]; ELOVL7 [PMID 21959040]; FAR1 [PMID 15220348]; FAR2; FASN [PMID 2669958, 6884990, 7567999, 9759482, 11579996, 11756679 and 5 more]; GCAT; GLYAT; GLYATL1; GLYATL2; GNPAT [PMID 6884990, 9459311, 9536089, 12810727]; GNPNAT1 [PMID 6884990, 12810727]; GPAM; GPAT2; GPAT3; GPAT4 [PMID 6884990, 12810727]; HGSNAT; HIBCH [PMID 6884990, 8824301, 12810727, 13457352]; HMGCR [PMID 6833883, 6884990, 10698924, 12810727, 17015489, 18216769]; HMGCS1 [PMID 1358203, 6884990, 7913309, 12810727]; HMGCS2 [PMID 1358203, 6884990, 7893153, 12810727]; KAT2A [PMID 29211711]; LCLAT1; LPCAT1; LPCAT2; LPCAT3.
ALDH3B2 catalyses a step that follows the step catalysed by LPCAT4; LRAT; MBOAT1; MBOAT2; MBOAT7; MOGAT1 [PMID 6884990, 12810727]; MOGAT2 [PMID 6884990, 12810727]; MOGAT3; NAA20 [PMID 18570629]; NAA25 [PMID 18570629]; NAGS [PMID 7126172]; NAT1; NAT2; NAT8; NMT1; NMT2; SOAT1 [PMID 6884990, 8407899, 9020103, 9857049, 12810727, 15850387]; SOAT2 [PMID 6884990, 9756920, 12810727]; SPTLC1 [PMID 6884990, 9363775, 12810727]; SPTLC2 [PMID 6884990, 9363775, 12810727]; SPTLC3 [PMID 9363775]; SPTSSA [PMID 9363775].
ALDH3B2 catalyses a step that precedes the step catalysed by AANAT [PMID 10722724, 13084583]; ACAA1; ACACA [PMID 20952656]; ACACB [PMID 20952656]; ACAT1 [PMID 17371050]; ACAT2 [PMID 6884990, 12810727, 15733928]; ACOT12 [PMID 238571, 2901103, 6884990, 10843999, 12810727, 14086739]; CHAT [PMID 6884990, 10861222, 12810727]; CLYBL [PMID 24334609]; CRAT [PMID 12526798]; DLAT [PMID 2198287]; GCAT; GNPNAT1; HGSNAT; HMGCS1 [PMID 7913309]; HMGCS2 [PMID 7893153]; LPCAT1; LPCAT2; LRAT; NAA20 [PMID 18570629]; NAA25 [PMID 18570629]; NAGS [PMID 7126172]; NAT1; NAT2; NAT8.
ALDH3B2 catalyses a step that precedes the step catalysed by SLC33A1.